Pathway: tricarboxylic acid cycle
Organism: Chloroflexus aurantiacus (strain ATCC 29364 / DSM 637 / Y-400-fl)

Class: Carbohydrate metabolism

Sub-pathway: succinate from succinyl-CoA (ligase route)
Step 1 of 1: Succinate--CoA ligase [ADP-forming] subunit beta, gene sucC (Chy400_1227), UniProt B9LB77, EC 6.2.1.5
  succinyl-CoA + ADP + phosphate => succinate + ATP + CoA [RHEA:17661]
  succinyl-CoA + GDP + phosphate => GTP + succinate + CoA [RHEA:22120]
  Cofactors: Mg(2+)
  Function: Succinyl-CoA synthetase functions in the citric acid cycle (TCA), coupling the hydrolysis of succinyl-CoA to the synthesis of either ATP or GTP and thus represents the only step of substrate-level phosphorylation in the TCA. The beta subunit provides nucleotide specificity of the enzyme and binds the substrate succinate, while the binding sites for coenzyme A and phosphate are found in the alpha subunit.
  Evidence for the pathway: by sequence model
